iUTI89_1310: Transport Outer Membrane
Organism: Escherichia coli UTI89
1 reaction and 5 genes.

- H+ [periplasm] + Salmochelin-S4-Fe-III [extracellular space] => H+ [cytosol] + Salmochelin-S4-Fe-III [periplasm]. Salmochelin S4 Fe III transport via ton system extracellular, encoded by (cirA or iroN) and (tonB and exbD and exbB).

Genes: cirA, iroN, tonB, exbD, exbB